Glycan: (Gal)1 (Glc)1 (Neu5Ac)3
KEGG glycan G12298

[Properties]
  Mass: 1216.1
  Composition: (Gal)1 (Glc)1 (Neu5Ac)3

[Cross-references]
  CCSD
  GlyTouCan: G33570YF
  JCGGDB: JCGG-STR015939
